Diagram of the cytokine-mediated JAK/STAT signaling pathway and potential targets of inhibition of the pathway
Therapeutic Targeting of the Janus Kinase/Signal Transducer and Activator of Transcription Pathway in Cutaneous T-Cell Lymphoma. Alisha Kashyap, et al. Cancers (Basel). 2025 Feb;17(4). PMC11853177, F1

The diagram of the cytokine-mediated JAK/STAT signaling pathway and potential targets of inhibition of the pathway. ① Upon binding of cytokines to the cytokine receptors, the signal transduction process is initiated. Cytokine-mediated receptor dimerization leads to ② the recruitment and activation of JAKs by phosphorylating tyrosine residues; ③ Activated JAKs recruit and phosphorylate STATs, ④ that then dimerize and ⑤ translocate to the nucleus. In the nucleus, STATs bind to STAT-binding promoter in the DNA, leading to the transcription of cytokine responsive genes. There are a few negative regulators along the JAK/STAT signaling pathway: suppressors of cytokine signaling proteins (SOCS) inhibit JAKs by acting as pseudo-JAK substrates, while protein tyrosine phosphatases (PTPs) down-regulate the pathway by dephosphorylating JAK/STAT components; protein inhibitors of activated STATs (PIASs) can interact with activated STATs and inhibit their DNA binding and their transactivating capacity. Therapeutic targets of JAK inhibitors and agents inhibiting the JAK/STAT signaling are indicated. This presentation was created in BioRender. Ni, X. (2025) https://BioRender.com/h10d557 (accessed on 29 January 2025)

Automatic matches of the figure's words to Homo sapiens gene names (unchecked): IL13, IL4, IL6, JAK1, JAK2, JAK3, TYK2, CISH, PTS, SOAT1, STAT1, STAT2, STAT3, STAT4, STAT6, STAT5A, STAT5B, BAS
